Pathway figure: Possible stages in the early evolution of carbon and energy metabolism
Paper: On the origin of biochemistry at an alkaline hydrothermal vent. William Martin, et al. Philos Trans R Soc Lond B Biol Sci. 2007 Oct 29;362(1486):1887-1926. PMC2442388, Figure 9

Caption: Possible stages in the early evolution of carbon and energy metabolism. (a) Carbon assimilation from methyl sulphide and CO2 to acetyl thioesters and energy metabolism through acetyl phosphate via substrate level phosphorylation. This could, in principle, fuel the evolution of self-replicating systems into the world of genes and proteins. (b) Hypothetical biochemical map of early biochemistry at a stage that is still dependent on geochemically reduced C1 compounds. AA, amino acids; R, purines; Y, pyrimidines; Pi, inorganic phosphate; ∼P, organic phosphate. Reducing power from H2 is required at almost all steps (not shown). (c) With the advent of protein synthesis, harnessing the pre-existing proton gradient at the vent via simple proteins that conserve energy permits the use of pterin-dependent CO2 fixation as in the modern Wood–Ljungdahl pathway (see text). The energy conserving reaction X→Y is kept general, because it can indicate pyrophosphate synthesis, ATP synthesis or Ech-type energy conservation () as in formyl-MF dehydrogenase (see text). (d) Hypothetical biochemical map of early biochemistry at a stage that is independent of geochemically reduced C1 compounds by virtue of chemiosmotic energy harnessing. MoFe indicates the Mo-Fe-S centre of nitrogenase. Abbreviations as in (b). (e) With the advent of proteins that catalyse membrane-associated electron transport coupled to proton pumping, chemiosmotic potential can be generated autogenously, a prerequisite for the free-living lifestyle among autotrophs. Proton-pumping systems like Ech, that operate as a single, membrane-associated complex, without the help of quinones or analogues, such as methanophenazine, would possibly precede cytochrome-type () proton-pumping systems. (f) Autotrophy equates to achieving independence from reduced carbon and nitrogen species supplied geochemically by serpentinization, and requires mechanisms for both autogenous proton pumping and chemiosmotic energy harnessing.
